One subsystem of Bordbar2011_TissueSpecific-Adipocyte_MetabolicNetwork (BioModels MODEL1111070000), a genome-scale metabolic model of Homo sapiens: 11 reactions and 18 genes.

1. thioredoxin reductase (NADPH)
   H+ + Nicotinamide adenine dinucleotide phosphate - reduced + Oxidized thioredoxin <=> Nicotinamide adenine dinucleotide phosphate + Reduced thioredoxin  (cytoplasm)
   Genes: NM_182729.1 or NM_003330.2 or NM_182742.1 or NM_182743.1 or NM_001093771.1

2. tyrosine transaminase, EC 2.6.1.1, 2.6.1.5, 2.6.1.57
   2-Oxoglutarate + L-Tyrosine <=> 3-(4-Hydroxyphenyl)pyruvate + L-Glutamate  (cytoplasm)
   Genes: NM_002079.1

3. 4-hydroxyphenylpyruvate dioxygenase
   3-(4-Hydroxyphenyl)pyruvate + O2 => CO2 + Homogentisate  (cytoplasm)
   Genes: NM_002150.2

4. homogentisate 1,2-dioxygenase
   Homogentisate + O2 => 4-Maleylacetoacetate + H+  (cytoplasm)
   Genes: NM_000187.2

5. maleylacetoacetate isomerase
   4-Maleylacetoacetate => 4-Fumarylacetoacetate  (cytoplasm)
   Genes: NM_145871.1 or NM_001513.2 or NM_145870.1

6. fumarylacetoacetase
   4-Fumarylacetoacetate + H2O => Acetoacetate + Fumarate + H+  (cytoplasm)
   Genes: NM_000137.1

7. dihydropteridine reductase
   6,7-Dihydrobiopterin + H+ + Nicotinamide adenine dinucleotide - reduced <=> Nicotinamide adenine dinucleotide + Tetrahydrobiopterin  (cytoplasm)
   Genes: NM_000320.1

8. tyrosine 3-monooxygenase
   O2 + Tetrahydrobiopterin + L-Tyrosine => 3,4-Dihydroxy-L-phenylalanine + 6,7-Dihydrobiopterin + H2O  (cytoplasm)
   Genes: NM_199292.2 or NM_199293.2 or NM_000360.3

9. S-Formylglutathione hydrolase
   S-Formylglutathione + H2O => Formate + Reduced glutathione + H+  (cytoplasm)
   Genes: NM_001984.1

10. S-(hydroxymethyl)glutathione synthase
   Formaldehyde + Reduced glutathione <=> S-(Hydroxymethyl)glutathione  (cytoplasm)

11. S-(hydroxymethyl)glutathione dehydrogenase
   S-(Hydroxymethyl)glutathione + Nicotinamide adenine dinucleotide <=> S-Formylglutathione + H+ + Nicotinamide adenine dinucleotide - reduced  (cytoplasm)
   Genes: NM_000671.3

Genes: NM_000320.1, NM_001984.1, NM_000137.1, NM_000187.2, NM_000671.3, NM_002150.2, NM_145871.1, NM_001513.2, NM_145870.1, NM_182729.1, NM_003330.2, NM_182742.1, NM_182743.1, NM_001093771.1, NM_199292.2, NM_199293.2, NM_000360.3, NM_002079.1

Subsystem: Tyrosine metabolism